Pathway figure: Notch signaling pathway
Paper: Genetic visualization of notch signaling in mammalian neurogenesis. Itaru Imayoshi, et al. Cell Mol Life Sci. 2013 Jun;70(12):2045-2057. PMC3663255, F1
Candidate Homo sapiens genes, from OCR of the figure and alias matching: FURIN, NUMB, HES5, HES1, RBPJ
Candidate Mus musculus genes, from OCR of the figure and alias matching: Furin, Numb, Hes5, Hes1, Rbpj

Caption: Notch signaling pathway. The proneural genes Mash1 and Ngn2 induce expression of notch ligands such as Dll1, which activate notch signaling in neighboring cells. Upon activation, the notch intracellular domain (NICD) is released from the transmembrane region and transferred into the nucleus, where NICD forms a complex with RBPj and induces Hes1 and Hes5 expression. Hes1 and Hes5 repress proneural gene expression. During maturation and trafficking to the cell surface, notch receptors undergo furin processing and glycosylation, which can impact their responsiveness to their ligands. The ligand-induced activation of notch signaling is dynamically regulated by endocytic trafficking, which can be modulated by the different ubiquitin ligases, such as Mind bom and Neuralized
